# UDP-glucose 4-epimerase
KEGG reaction R00291
Also called: UDP-alpha-D-glucose 4-epimerase

Equation:
UDP-glucose <=> UDP-alpha-D-galactose

Compounds:
- UDP-glucose (C00029, C15H24N2O17P2)
- UDP-alpha-D-galactose (C00052, C15H24N2O17P2)

Substrate-product pairs:
- UDP-glucose / UDP-alpha-D-galactose (RC00289)

Pathways:
- Galactose metabolism (map00052)
- Amino sugar and nucleotide sugar metabolism (map00520)
- Metabolic pathways (map01100)
- Biosynthesis of nucleotide sugars (map01250)

Modules:
- Galactose degradation, Leloir pathway, galactose => alpha-D-glucose-1P (M00632)
- UDP-Galf biosynthesis, UDP-Glc => UDP-Galf (M01004)

Enzymes:
- UDP-glucose 4-epimerase (EC 5.1.3.2)

Orthologs:
- UDP-glucose 4-epimerase (galE, GALE, K01784): human GALE; budding yeast GAL10; Arabidopsis UGE1, UGE3, RHD1, UGE5, UGE2; E. coli galE
- UDP-glucose 4-epimerase (capD, K17716)

Cross-references:
- RHEA: 22171
